ppp4ca (ZFIN:ZDB-GENE-030131-4433)
GO-CAM causal activity model. Organism: Danio rerio.

Annotated activities:
- ppp4ca acts causally upstream of or within determination of ventral identity [PMID 22595677]
- ppp4ca acts causally upstream of or within central nervous system projection neuron axonogenesis [PMID 22566537]
- ppp4ca acts causally upstream of or within brain development [PMID 22566537]
- ppp4ca acts causally upstream of or within dorsal/ventral pattern formation [PMID 22595677]
- ppp4ca acts causally upstream of or within angiogenesis [PMID 19389629]